melledonol (cpd35790) in ModelSEED biochemistry

formula C23H30O8, charge 0, mass 434.485; SMILES Cc1cc(O)cc(O)c1C(=O)O[C@@H]1C[C@]2(C)[C@H]3[C@@H](O)C(C)(C)C[C@@]3(O)C=C(CO)[C@]12O; InChIKey VWIPRLLXWTUBOM-KLMFUOAUSA-N

MetaCyc CPD-20171

Formed in:
- Acetyl-CoA + 3 H+ + 3 Malonyl-CoA + 1,4,5,10,13-pentahydroxy-delta2,3-protoilludene => H2O + 4 CoA + 3 CO2 + melledonol (rxn43427, EC 2.3.1.M46)
- 1,4,5,10,13-pentahydroxy-delta2,3-protoilludene + orsellinoyl-[pks] <=> Polyketide-ACP-Proteins + melledonol (rxn59680)